PARP9 and PARP11 in antiviral responses
PARP (Poly ADP‐ribose Polymerase) Family in Health and Disease. Pengyuan Lei, et al. MedComm (2020). 2025 Sep;6(9). PMC12402623, F5

Role of PARP9 and PARP11 in antiviral responses. (A) PARP9 directly binds to dsRNA from RNA viruses, activates the PI3K/AKT3 signaling pathway, induces phosphorylation of interferon regulatory factors IRF3/IRF7, and drives the production of type I interferons (IFN‐α/β). These steps eliminate viral infections. (B) PARP11 and PARP12 synergistically promote the ubiquitination‐mediated degradation of ZIKV NS1/NS3 proteins, directly inhibiting viral replication. Additionally, they mono‐ADP‐ribosylate the ubiquitin E3 ligase β‐TrCP, inducing the degradation of the interferon receptor IFNAR1, thereby suppressing antiviral signaling. This figure shows the dual function of PARP11 in viral clearance and immune regulation. Abbreviations: PARP, poly (ADP‐ribose) polymerase; PI3K, phosphoinositide 3‐kinase; dsRNA, double‐stranded RNA; IRF, interferon regulatory factor; ZIKV, Zika virus; IFN, interferon; β‐TrCP, β‐transducin repeat‐containing protein; and IFNAR1, interferon alpha/beta receptor 1. Image created with BioRender.com, with permission

Text mining of the figure suggests these Homo sapiens genes: PARP9, AKT3, PARP11, IFNAR1, PARP12, IRF3, IRF7
